MNXR168299: reaction in the MetaNetX namespace

Reaction: L-glutamine(104)-[histone H2A] (MNXM1090115) + S-adenosyl-L-methionine (MNXM1363767) = N(5)-methyl-L-glutamine(104)-[histone H2A] (MNXM1090116) + S-adenosyl-L-homocysteine (MNXM1102167)
Not balanced or not checked.

The same reaction in each source database:
- Rhea 43228: L-glutamine(104)-[histone H2A] + S-adenosyl-L-methionine = N(5)-methyl-L-glutamine(104)-[histone H2A] + S-adenosyl-L-homocysteine + H(+)
